Vorinostat
Canis lupus familiaris, Comparative Toxicogenomics Database, MeSH D000077337

Vorinostat results in decreased expression of mRNA:
- CASQ1, HSP70, TNNI3K (PMID 27255383)
